EC 1.11.1.18: bromide peroxidase

Other names: bromoperoxidase; eosinophil peroxidase
Class: Oxidoreductases (EC 1.-.-.-) > Acting on a peroxide as acceptor (EC 1.11.-.-) > Peroxidases (EC 1.11.1.-)
Reaction catalysed:
- RH + Br(-) + H2O2 = RBr + 2 H2O
Comments:
- Bromoperoxidases of red and brown marine algae (Rhodophyta and Phaeophyta) contain vanadate.
- They catalyze the bromination of a range of organic molecules such as sesquiterpenes, forming stable C-Br bonds.
- Bromoperoxidases also oxidize iodides.
Cofactors recorded on its proteins: vanadate (3), Ca(2+) (2)

Swiss-Prot proteins (3 in 3 organisms):
- Ascophyllum nodosum (Knotted wrack) (Brown seaweed): P81701
- Corallina officinalis (Coral seaweed): Q8LLW7
- Corallina pilulifera (Red coralline alga): O81959
